Caption: Working model of altered proteins and lipids in smt1 (blue) and ugt80A2;B1 (red) based on the set of identified core proteins from network analysis. (A) Fatty acid and glycerolipid synthesis is decreased in smt1 and increased in ugt80A2;B1, with significant alterations in abundances of distinct glycerolipids. (B) Alteration in ceramide (Cer) de novo synthesis was not observable. Additionally, alterations in activity of salvage synthesis pathways (Van Brocklyn and Williams, ) could explain changes in abundances of ceramides in the mutants. (C) Glycosylation of sterols (SGlc/ASGlc) might additionally happen in plasma membrane catalyzed by UGT80A2, which was depleted from DRM in both mutants. (D) GlcCer levels are inversely altered in both mutants implying an additional sterol-dependent pathway for ceramide glycosylation in the plasma membrane. (E) Alterations in Cer activated phosphatase PP2 (Nickels and Broach, ) observed in a DRM-dependent response of PP2 subunit PP2AA3 indicate an unbalance in activation of apoptosis and cell proliferation in both mutants. (F) Phospholipase signaling was sterol-dependent in a discordant manner in both mutants. (G) Vesicle trafficking is likely affected in both mutants. (H) RbohD shows discordant sterol affinity, but lead to increased ROS production in both mutants. Lipids: PC, phosphatidylcholine; PG, phosphatidylglycerol; PS, phosphatidylserine; PI, phosphatidylinositol; Cer, ceramide; GlcCer, glycosylceramide; DGDG, digalactosyldiacylglycerol; SGlc, sterolglycosides; ASGlc, acylated sterolglycosides; Sph, sphingosine.
Paper: Plasma membrane lipid–protein interactions affect signaling processes in sterol-biosynthesis mutants in Arabidopsis thaliana. Henrik Zauber, et al. Front Plant Sci. 2014;5:78. PMC3957024, F6
Pathway figure: Working model of altered proteins and lipids in smt1 (blue) and ugt80A2;B1 (red) based on the set of identified core proteins from network analysis
